Pathway figure: Homocysteine metabolic pathways
Paper: Activation of transsulfuration pathway by salvianolic acid a treatment: a homocysteine-lowering approach with beneficial effects on redox homeostasis in high-fat diet-induced hyperlipidemic rats. Wenting Zhang, et al. Nutr Metab (Lond). 2013;10:68-68. PMC4028786, F1
Automatic matches of the figure's words to Homo sapiens gene names (unchecked): COMT, HLA-DRB1, MTHFR, CBS

Caption: Homocysteine metabolic pathways. Abbreviations of the terms are as follows: MAT, methionine adenosyltransferase; COMT, catechol-O-methyltransferase; SAHH, S-adenosylhomocysteine hydrolase; BHMT, betaine-homocysteine methyltransferases; MS, methionine synthase; MTHFR, methylenetetrahydrofolate reductase; SHMT, serine hydroxymethyltransferase; CBS, cystathionine β-synthase, CSE, cystathionine γ-lyase; SAM, S-adenosylmethionine; SAH, S-adenosylhomocysteine; THF, tetrahydrofolate; GSH, reduced glutathione; GSSG, oxidized glutathione; GGC, γ-glutamylcysteine; GCL, glutamate-cysteine ligase; GS, GSH synthase; GSH-Px, glutathione peroxidase; GR, glutathione reductase.
